Caption: Grindstone chemistry pathway for DHPM synthesis
Paper: Synthesis, antibacterial studies, and molecular modeling studies of 3,4-dihydropyrimidinone compounds. Vanitha Ramachandran, et al. J Chem Biol. 2016 Jan;9(1):31-40. PMC4733073, F1
Pathway figure: Grindstone chemistry pathway for DHPM synthesis
